probable carbamoyl transferase (PA2069)

Organism: Pseudomonas aeruginosa PAO1
Location: Cytoplasmic
General function: biosynthetic process
Specific function: catalytic activity